glycogen biosynthesis III (from alpha-maltose 1-phosphate) in Acinetobacter baylyi ADP1
Subsystem of OptFlux repository model iAbaylyiV4, a genome-scale metabolic model of Acinetobacter baylyi ADP1. It holds 1 reaction and 1 gene.
The model file names no subsystems; reactions are grouped by the subsystem or pathway that their identifiers have in BiGG, VMH, KEGG or MetaCyc, so a group may be only a fragment of its pathway.

1. trehalose-phosphatase
   alpha,alpha-trehalose 6-phosphate + h2o => phosphate + trehalose  (cytosol)
   Genes: otsB